# KIFC1 (kinesin family member C1)

Organism: Homo sapiens
Source: PhosphoSitePlus regulatory sites

Modified sites with a known effect (2):
- S6 phosphorylation: __MDPQRsPLLEVKG | function: protein stabilization | process: cell cycle regulation | PMID 24510915
- S26 phosphorylation: RPLIKAPsQLPLSGS | function: protein stabilization; ubiquitination | process: cell cycle regulation; carcinogenesis, induced; DNA repair, induced; chromatin organization, altered | note: inhibits ubiquitination | PMID 33397932

Protein type: Microtubule-binding; Motility/polarity/chemotaxis; Motor
UniProt: Q9BW19
